Regulon: ModE regulon
Species: Actinobacillus succinogenes 130Z
Database: RegPrecise 3
Biological process: Molybdenum homeostasis
Effector: Molybdate
Regulator family: ModE
Regulator locus tag: Asuc_1560
Regulog: ModE - Pasteurellales
Regulator type: Transcription factor
Regulation mode: repressor (activator)
Size: 6 genes in 3 operons
Method: comparative genomics reconstruction; positions are relative to the first gene's start codon

Regulated operons:
- modA. Site: TAAGTTATATAATTTATTACATATATCT at -63 (score 6). Genes: modA (Asuc_1559): Molybdate ABC transporter, substrate-binding protein.
- moaA-moaC-moaD-moaE. Site: TTCGCTATAAAATTAAATATATAATTGA at -258 (score 6.6). Genes: moaA (Asuc_1677): Molybdenum cofactor biosynthesis protein A; moaC (Asuc_1676): Molybdenum cofactor biosynthesis protein C; moaD (Asuc_1675): Molybdopterin synthase sulfur carrier subunit; moaE (Asuc_1674): Molybdopterin synthase catalytic subunit.
- modE. Site: TGCGTTATATAATTTAAGATATATGTAA at -118 (score 6). Genes: modE (Asuc_1560): Molybdate-responsive transcriptional regulator ModE.
